EC 4.5.1.3: dichloromethane dehalogenase

Class: Lyases (EC 4.-.-.-) > Carbon-halide lyases (EC 4.5.-.-) > Carbon-halide lyases (EC 4.5.1.-)
Reaction catalysed:
- dichloromethane + H2O = formaldehyde + 2 chloride + 2 H(+)
Rhea reactions: dichloromethane + H2O = formaldehyde + 2 chloride + 2 H(+) (RHEA:15397)
Pathways recorded on its proteins:
- Xenobiotic degradation; dichloromethane degradation (2)

Swiss-Prot proteins (2 in 2 organisms):
- Methylophilus leisingeri (strain DSM 6813 / VKM B-2013 / DM11): dcmA (P43387)
- Methylorubrum extorquens (strain DSM 6343 / CIP 106787 / DM4) (Methylobacterium extorquens): dcmA (P21161)
